Possible Homo sapiens genes, matched automatically to the figure's text: CD22, CD19, GRB2, PTEN, SYK, LYN, CSK, CDC42, BTK, APBB1IP, BLNK, MTOR, RASSF5, BAD, UNK, FOXO1, EBF1, TCF3, EGR1, ETS1, BCL6, PAX5

Caption: Activation of the B cell receptor signaling canonical pathway in FCRx versus SIS: a schematic representation. Red indicates upregulation, and green indicates downregulation. Prediction of pathway activity is represented in blue (inhibition) and orange (activation). Color gradient intensities indicate magnitudes for expression and activation trends.
Paper: Intragraft Molecular Pathways Associated with Tolerance Induction in Renal Transplantation. Lorenzo Gallon, et al. J Am Soc Nephrol. 2018 Feb;29(2):423-433. PMC5791065, F1
Pathway figure: Activation of the B cell receptor signaling canonical pathway in FCRx versus SIS: a schematic representation
